MNXR175481: glutamic acid translase

Reaction: diphosphate (MNXM11) + AMP (MNXM728294) + Charged-GLT-tRNAs (MNXM731039) = ATP (MNXM3) + GLT-tRNAs (MNXM525924) + L-glutamate (MNXM741173)
Not balanced or not checked.
EC numbers: 6.1.1.17 (glutamate--tRNA ligase)

The same reaction in each source database:
- ModelSEED rxn19824 (glutamic acid translase; GLURS-RXN.c; Glutamate--tRNA ligase; Glutamic acid translase; Glutamyl-tRNA synthetase; L-glutamate:tRNAGlu ligase (AMP-forming); glutamate-tRNA ligase; glutamate-tRNA synthetase; glutamyl-tRNA synthetase; glutamyl-transfer RNA synthetase; glutamyl-transfer ribonucleate synthetase; glutamyl-transfer ribonucleic acid synthetase): ATP + L-Glutamate + GLT-tRNAs = PPi + AMP + H+ + Charged-GLT-tRNAs
- ModelSEED rxn27884 (Glutamic acid translase; GLURS-RXN.d; Glutamate--tRNA ligase; Glutamyl-tRNA synthetase; L-glutamate:tRNAGlu ligase (AMP-forming); glutamate-tRNA ligase; glutamate-tRNA synthetase; glutamic acid translase; glutamyl-tRNA synthetase; glutamyl-transfer RNA synthetase; glutamyl-transfer ribonucleate synthetase; glutamyl-transfer ribonucleic acid synthetase): ATP + L-Glutamate + GLT-tRNAs = PPi + AMP + H+ + Charged-GLT-tRNAs
